Increased, Ductal Hyperplasia leads to N/A, Breast Cancer
Key event relationship 1252, AOP-Wiki
Upstream event: Increased, Ductal Hyperplasia
Downstream event: N/A, Breast Cancer

Part of:
- Estrogen receptor activation leading to breast cancer (AOP 200)
- Increased DNA damage leading to increased risk of breast cancer (AOP 293)
- Increased reactive oxygen and nitrogen species (RONS) leading to increased risk of breast cancer (AOP 294)

Description:
Proliferative lesions are believed to evolve over time and with successive cell divisions to take on the hallmarks of carcinogenesis, either directly or via other cell types recruited to the site such as fibroblasts and macrophages.

Weight of evidence:
Biological Plausibility is High. It is generally accepted that proliferation contributes to cancer. Proliferation increases mutations, which can further promote proliferation and/or changes to the local microenvironment.
Empirical support is High. Carcinogenic agents increase proliferation and hyperplasia as well as tumors. Proliferation and hyperplasia appears prior to or at the same time as tumors, grow into carcinomas, and are more effective at forming mammary tumors than non-proliferating tissue. Disruption of proliferation is associated with decreased tumor growth, and tumor resistant rats do not show proliferation. However, the discrepancy between the non-linear proliferative and linear mammary tumor response to carcinogen dose coupled with evidence of independent occurrences of proliferation and tumorigenesis suggests that while proliferation and hyperplasia likely promote carcinogenesis, additional factors also contribute.

Biological plausibility:
Biological Plausibility is High. It is generally accepted that proliferation contributes to cancer. Proliferation increases mutations, which can further promote proliferation and/or changes to the local microenvironment. For example, cells that become insensitive to certain TGF-β signaling pathways would be resistant to contact or TGF-β inhibition (Polyak, Kato et al. 1994) or apoptosis (Chapman, Lourenco et al. 1999), and cells that release or promote the stromal release of MMPs remodel the stroma and promote tumorigenesis and invasiveness (Sternlicht, Lochter et al. 1999; Ha, Moon et al. 2001).

Empirical evidence:
High. Carcinogenic agents increase proliferation and hyperplasia as well as tumors. Proliferation and hyperplasia appears prior to or at the same time as tumors, grow into carcinomas, and are more effective at forming mammary tumors than non-proliferating tissue. Disruption of proliferation is associated with decreased tumor growth, and tumor resistant rats do not show proliferation. However, the discrepancy between the non-linear proliferative and linear mammary tumor response to carcinogen dose coupled with evidence of independent occurrences of proliferation and tumorigenesis suggests that while proliferation and hyperplasia likely promote carcinogenesis, additional factors also contribute.
Factors that increase proliferation or hyperplasia also increase tumors. Proliferative epithelial cells, nodules and hyperplasia appear in mammary gland of rats and mice after exposure to chemical carcinogens (Beuving, Bern et al. 1967; Beuving, Faulkin et al. 1967; Russo, Saby et al. 1977; Purnell 1980) and ionizing radiation (Faulkin, Shellabarger et al. 1967; Ullrich and Preston 1991; Imaoka, Nishimura et al. 2006; Nguyen, Oketch-Rabah et al. 2011; Snijders, Marchetti et al. 2012; Suman, Johnson et al. 2012; Tang, Fernandez-Garcia et al. 2014). A subpopulation of post-senescent epithelial cells also proliferate following IR in vitro (Mukhopadhyay, Costes et al. 2010).
Proliferation and hyperplasia precede or are detected at the same time as tumors (Beuving, Bern et al. 1967; Beuving, Faulkin et al. 1967; Faulkin, Shellabarger et al. 1967; Haslam and Bern 1977; Russo, Saby et al. 1977; Purnell 1980; Imaoka, Nishimura et al. 2005; Imaoka, Nishimura et al. 2006) and form tumors more effectively than non-proliferating tissue (Deome, Faulkin et al. 1959; Beuving 1968; Rivera, Hill et al. 1981). Adenocarcinomas appear to form from terminal end bud hyperplasia in rats (Haslam and Bern 1977; Russo, Saby et al. 1977; Purnell 1980), similar to the origin of many breast cancers for humans and for some mice after IR (Medina and Thompson 2000).
Interrupting or preventing proliferation or hyperplasia reduces the incidence (or growth) of tumors. Disruption of proliferation or hyperplasia formation disrupts tumor growth (Luo, Fan et al. 2009; Connelly, Barham et al. 2011; Tang, Fernandez-Garcia et al. 2014). Similarly, ACI rats exhibit no proliferation or hyperplasia following IR and are resistant to tumors following IR (Shellabarger, Stone et al. 1976; Kutanzi, Koturbash et al. 2010).

Uncertainties and inconsistencies:
In the relatively small number of studies that examine the dose-dependence of proliferation and hyperplasia in models of carcinogenesis, proliferation does not appear to increase linearly with dose (Han, Chen et al. 2010; Mukhopadhyay, Costes et al. 2010; Nguyen, Oketch-Rabah et al. 2011; Tang, Fernandez-Garcia et al. 2014) while tumor formation and carcinogenesis does increase linearly with dose.
Some studies report carcinogenesis in the absence of hyperplasia (Middleton 1965; Sinha and Dao 1974) and others do not find increased tumorigenesis from transplanted hyperplasia (Haslam and Bern 1977; Sinha and Dao 1977). In Copenhagen rats resistant to tumors from MNU treatment, hyperplasia appear after MNU treatment but do not progress into carcinomas in situ, instead disappearing over time (Korkola and Archer 1999). Similarly, Fisher rats are less sensitive to tumor induction by DMBA, and hyperplasia from these rats do not go on to form tumors when transplanted (Beuving, Bern et al. 1967).

References:
Beuving, L. J. (1968). "Mammary tumor formation within outgrowths of transplanted hyperplastic nodules from carcinogen-treated rats." Journal of the National Cancer Institute 40(6): 1287-1291.
Beuving, L. J., H. A. Bern, et al. (1967). "Occurrence and Transplantation of Carcinogen-Induced Hyperplastic Nodules in Fischer Rats2." JNCI: Journal of the National Cancer Institute 39(3): 431-447.
Beuving, L. J., J. L. J. Faulkin, et al. (1967). "Hyperplastic Lesions in the Mammary Glands of Sprague-Dawley Rats After 7,12-Dimethylbenz[a]anthracene Treatment2." JNCI: Journal of the National Cancer Institute 39(3): 423-429.
Chapman, R. S., P. C. Lourenco, et al. (1999). "Suppression of epithelial apoptosis and delayed mammary gland involution in mice with a conditional knockout of Stat3." Genes & development 13(19): 2604-2616.
Connelly, L., W. Barham, et al. (2011). "Inhibition of NF-kappa B activity in mammary epithelium increases tumor latency and decreases tumor burden." Oncogene 30(12): 1402-1412.
Deome, K. B., L. J. Faulkin, Jr., et al. (1959). "Development of mammary tumors from hyperplastic alveolar nodules transplanted into gland-free mammary fat pads of female C3H mice." Cancer Res 19(5): 515-520.
Faulkin, J. L. J., C. J. Shellabarger, et al. (1967). "Hyperplastic Lesions of Sprague-Dawley Rat Mammary Glands After X Irradiation2." JNCI: Journal of the National Cancer Institute 39(3): 449-459.
Ha, H. Y., H. B. Moon, et al. (2001). "Overexpression of membrane-type matrix metalloproteinase-1 gene induces mammary gland abnormalities and adenocarcinoma in transgenic mice." Cancer research 61(3): 984-990.
Han, W., S. Chen, et al. (2010). "Nitric oxide mediated DNA double strand breaks induced in proliferating bystander cells after alpha-particle irradiation." Mutation research 684(1-2): 81-89.
Haslam, S. Z. and H. A. Bern (1977). "Histopathogenesis of 7,12-diemthylbenz(a)anthracene-induced rat mammary tumors." Proceedings of the National Academy of Sciences of the United States of America 74(9): 4020-4024.
Imaoka, T., M. Nishimura, et al. (2006). "Persistent cell proliferation of terminal end buds precedes radiation-induced rat mammary carcinogenesis." In Vivo 20(3): 353-358.
Imaoka, T., M. Nishimura, et al. (2005). "Cooperative induction of rat mammary cancer by radiation and 1-methyl-1-nitrosourea via the oncogenic pathways involving c-Myc activation and H-ras mutation." Int J Cancer 115(2): 187-193.
Korkola, J. E. and M. C. Archer (1999). "Resistance to mammary tumorigenesis in Copenhagen rats is associated with the loss of preneoplastic lesions." Carcinogenesis 20(2): 221-227.
Kutanzi, K. R., I. Koturbash, et al. (2010). "Imbalance between apoptosis and cell proliferation during early stages of mammary gland carcinogenesis in ACI rats." Mutation research 694(1-2): 1-6.
Luo, M., H. Fan, et al. (2009). "Mammary epithelial-specific ablation of the focal adhesion kinase suppresses mammary tumorigenesis by affecting mammary cancer stem/progenitor cells." Cancer research 69(2): 466-474.
Medina, D. and H. J. Thompson (2000). A Comparison of the Salient Features of Mouse, Rat, and Human Mammary Tumorigenesis. Methods in Mammary Gland Biology and Breast Cancer Research. M. M. Ip and B. B. Asch. Boston, MA, Springer US: 31-36.
Middleton, P. J. (1965). "The histogenesis of mammary tumours induced in the rat by chemical carcinogens." British journal of cancer 19(4): 830-839.
Mukhopadhyay, R., S. V. Costes, et al. (2010). "Promotion of variant human mammary epithelial cell outgrowth by ionizing radiation: an agent-based model supported by in vitro studies." Breast cancer research : BCR 12(1): R11.
Nguyen, D. H., H. A. Oketch-Rabah, et al. (2011). "Radiation acts on the microenvironment to affect breast carcinogenesis by distinct mechanisms that decrease cancer latency and affect tumor type." Cancer Cell 19(5): 640-651.
Polyak, K., J. Y. Kato, et al. (1994). "p27Kip1, a cyclin-Cdk inhibitor, links transforming growth factor-beta and contact inhibition to cell cycle arrest." Genes & development 8(1): 9-22.
Purnell, D. M. (1980). "The relationship of terminal duct hyperplasia to mammary carcinoma in 7,12-dimethylbenz(alpha)anthracene-treated LEW/Mai rats." The American journal of pathology 98(2): 311-324.
Rivera, E. M., S. D. Hill, et al. (1981). "Organ culture passage enhances the oncogenicity of carcinogen-induced hyperplastic mammary nodules." In vitro 17(2): 159-166.
Russo, J., J. Saby, et al. (1977). "Pathogenesis of Mammary Carcinomas Induced in Rats by 7, 12-Dimethylbenz[a]anthracene2." JNCI: Journal of the National Cancer Institute 59(2): 435-445.
Shellabarger, C. J., J. P. Stone, et al. (1976). "Synergism between neutron radiation and diethylstilbestrol in the production of mammary adenocarcinomas in the rat." Cancer research 36(3): 1019-1022.
Sinha, D. and T. L. Dao (1974). "A Direct Mechanism of Mammary Carcinogenesis Induced by 7,12-Dimethylbenz[a]anthracene2." JNCI: Journal of the National Cancer Institute 53(3): 841-846.
Sinha, D. and T. L. Dao (1977). "Hyperplastic alveolar nodules of the rat mammary gland: tumor-producing capability in vivo and in vitro." Cancer letters 2(3): 153-160.
Snijders, A. M., F. Marchetti, et al. (2012). "Genetic differences in transcript responses to low-dose ionizing radiation identify tissue functions associated with breast cancer susceptibility." PLoS One 7(10): e45394.
Sternlicht, M. D., A. Lochter, et al. (1999). "The stromal proteinase MMP3/stromelysin-1 promotes mammary carcinogenesis." Cell 98(2): 137-146.
Suman, S., M. D. Johnson, et al. (2012). "Exposure to ionizing radiation causes long-term increase in serum estradiol and activation of PI3K-Akt signaling pathway in mouse mammary gland." International journal of radiation oncology, biology, physics 84(2): 500-507.
Tang, J., I. Fernandez-Garcia, et al. (2014). "Irradiation of juvenile, but not adult, mammary gland increases stem cell self-renewal and estrogen receptor negative tumors." Stem Cells 32(3): 649-661.
Ullrich, R. L. and R. J. Preston (1991). "Radiation induced mammary cancer." Journal of radiation research 32 Suppl 2: 104-109.